Caption: Schematic representation of the known regulatory controls governing the expression of the E. coli acrAB and tolC genes. The AcrAB-TolC transport complex extrudes drugs across both the cytoplasmic (CM) and outer (OM) membranes (pale yellow shaded boxes). Excessive production of AcrA and AcrB is prevented (−) by the local dimeric repressor protein AcrR (green), whereas a regulatory protein involved in cell division, SdiA (grey), can increase (+) acrAB expression. However, activation of acrAB and tolC transcription occurs primarily because of the global regulatory proteins MarA, SoxS, and Rob (purple), any one of which can bind to a marbox (cyan) upstream of these genes. The intracellular level of MarA is controlled by MarR (red), a dimeric protein which binds to marO (orange) and represses (−) the expression of its own gene and the two others that constitute the marRAB operon. Binding of inducing compounds (diamonds) such as salicylate by MarR, in addition to the possible phosphorylation of MarR via a putative signal transduction pathway involving the periplasmic binding protein MppA, is proposed to transform MarR into a non-DNA-binding conformation, thereby permitting marRAB transcription to proceed. Hence, MarA protein is produced which can then bind as a monomer to the marO marbox upstream of the marRAB promoter, where it activates (+) transcription of marRAB and enhances the production of MarA. The ensuing highly elevated intracellular levels of MarA can then bind to marboxes adjacent to the promoters of mar regulon genes, such as acrAB and tolC, and activate their transcription. The MarA homologs SoxS and Rob can also bind to the marO marbox and activate marRAB transcription. The positive regulation by all three proteins on marRAB is enhanced by FIS (yellow), an accessory activating protein. SoxS is only produced upon conversion of the SoxR effector protein (magenta) into its active form (SoxR*) by superoxide-generating agents (O2−). Rob, like SoxS, in addition to mediating increases in MarA synthesis, can also directly activate the expression of some genes that belong to the mar regulon, such as acrAB. The regulatory-protein-binding sites within marO are shown in finer detail in the bottom left corner. The positions of the −35 and −10 hexamers of the marRAB promoter, the ribosome-binding site (RBS) and transcription start points (tsps) for the marRAB operon are indicated. See text for other details. (Modified with permission from reference .)
Paper: Regulation of Bacterial Drug Export Systems. Steve Grkovic, et al. Microbiol Mol Biol Rev. 2002 Dec;66(4):671-701. PMC134658, F2
Pathway figure: Schematic representation of the known regulatory controls governing the expression of the E
